Relations of Homo sapiens N-carbamoyl-L-aspartate(2-) in Recon X, through Pathway Commons
These relations were computed from reaction records, so a cited paper may support only one of the underlying steps.

N-carbamoyl-L-aspartate(2-) is produced from (S)-dihydroorotate [PMID 2565865, 8619816]; L-aspartate(1-) [PMID 2565865, 2995985, 4684686, 8619816]; carbamoyl phosphate(2-) [PMID 2565865, 2995985, 4684686, 8619816].
N-carbamoyl-L-aspartate(2-) is used to produce (S)-dihydroorotate [PMID 2565865, 8619816]; L-aspartate(1-) [PMID 2565865, 8619816]; carbamoyl phosphate(2-) [PMID 2565865, 8619816].
N-carbamoyl-L-aspartate(2-) reacts with hydrogenphosphate [PMID 2565865, 8619816].